Color pathway map of DEGs (differentially expressed genes) in starch–sucrose metabolic pathway
Analysis of Ethylene Signal Regulating Sucrose Metabolism in Strawberry Fruits Based on RNA-seq. Jian-Qiang Yu, et al. Plants (Basel). 2024 Apr;13(8). PMC11054676, F4

Color pathway map of DEGs (differentially expressed genes) in starch–sucrose metabolic pathway. The difference-expressed genes shared by CK vs. ETH and CK vs. 1-MCP groups were marked with different color lines: red lines: β-glucosidase plays a role in promoting sucrose to produce glucose; green lines: beta-amylase plays a role in the production of starch and glucose from sucrose; blue lines: pgm works to produce glucose from sucrose; black lines: others

Automatic matches of the figure's words to Homo sapiens gene names (unchecked): SMS, TBX4, SEPHS1, PDSS1, INVS, LMLN, MGAM, VCAN
